Pathway: lipoprotein biosynthesis (diacylglyceryl transfer)
Organism: Staphylococcus epidermidis (strain ATCC 12228 / FDA PCI 1200)

Class: Protein modification

Member: Phosphatidylglycerol--prolipoprotein diacylglyceryl transferase, gene lgt (SE_0544), UniProt Q8CTE6, EC 2.5.1.145
  L-cysteinyl-[prolipoprotein] + a 1,2-diacyl-sn-glycero-3-phospho-(1'-sn-glycerol) = an S-1,2-diacyl-sn-glyceryl-L-cysteinyl-[prolipoprotein] + sn-glycerol 1-phosphate + H(+) [RHEA:56712]
  Location: Cell membrane; Multi-pass membrane protein
  Function: Catalyzes the transfer of the diacylglyceryl group from phosphatidylglycerol to the sulfhydryl group of the N-terminal cysteine of a prolipoprotein, the first step in the formation of mature lipoproteins.
  Evidence for the pathway: by sequence model
